Map of gene expression differences of MAPK signaling pathway and plant hormone signal transduction in the comparison group CK vs
Integrated transcriptome and metabolome analysis revealed differential drought stress response mechanisms of wheat seedlings with varying drought tolerance. Xiaorui Guo, et al. BMC Plant Biol. 2025;25(NA). PMC12044896, F3

Map of gene expression differences of MAPK signaling pathway and plant hormone signal transduction in the comparison group CK vs. T2. (A) MAPK signaling pathway of plant. (B) plant hormone signal transduction pathway. The red and green indicate up-regulated and down-regulated genes, respectively. The blue indicate both up-regulated and down-regulated genes. These images were from KEGG database and obtained the permission from Kanehisa laboratory

Automatic matches of the figure's words to Homo sapiens gene names (unchecked): MAPK1, MAPK3, MAPK11, MAPK12, MAPK13, MAPK14, MAPK8, MAPK9, MAPK10, APP, SUCLA2, RTEL1, SGSM3, MAK, ALPK3, AN, AXIN1, AXIN2, UTP25, DIAPH2, LIF, NCBP1, CASP8, CDKN2A, RMND5B, RMND5A, TBX1, TMEM37
